Measured equilibrium constants and enthalpies of enzyme-catalysed reactions
prephenate(aq) = phenylpyruvate(aq) + H2o(l) + carbon dioxide(aq)
  Kishore N.; Holden M.J.; Tewari Y.B.; Goldberg R.N.;  J. Chem. Thermodyn.; 31 211 (1999). Method: calorimetry. Buffer: phosphate.
  - T 298.15 K, pH 7.17, rating A

Thermodynamics of the reactions of prephenate dehydratase (EC 4.2.1.51), NIST TECRDB.